FLNA
Organism: Homo sapiens

Complexes listed under this subunit:
ITGB2, FLNA [PDB; PDB:2jf1]
ITGA2B, FLNA [PDB; PDB:7sft]
GP1BA x2, FLNA x2 [PDB; PDB:2bp3]
FLNA x2, ITGB7 x2 [PDB; PDB:2brq]
FLNA x2, FBLIM1 [PDB; PDB:4p3w, PDB:2w0p]
FILIP1-FLNA complex: FLNA, FILIP1 [CORUM; PMID 23087206]
Glycoprotein Ib-IX-V-Filamin-A complex: GP1BA, GP1BB, GP9, FLNA, GP5 [ComplexPortal; PMID 16293600, 14755292; PDB:2bp3, PDB:4mgx]
Filamin A homodimer: FLNA x2 [ComplexPortal, PDB; PMID 14755292; PDB:9lwx, PDB:3hor, PDB:3hoc, PDB:3hop, PDB:3rgh, PDB:2wfn, PDB:2j3s, PDB:3cnk]